Compound: 1-Octadecanoyl-2-(15S-hydroxy-5Z,8Z,11Z,13E-eicosatetraenoyl)-sn-glycero-3-phosphoethanolamine
KEGG compound C21482
Also called: 18:0/15-HETE-PE

## Properties
Formula: C43H78NO9P
Exact mass: 783.5414
Mol weight: 784.05

## Pathways
Ferroptosis (map04216)

## Classification
Lipids > GP  Glycerophospholipids > GP20 Oxidized glycerophospholipids > GP2002 Oxidized glycerophosphoethanolamines

## Cross-references
PubChem: 329970434
LIPIDMAPS: LMGP20020002
